Osivelotor (USAN/INN)
KEGG drug D12871

[Properties]
- Formula: C20H22N2O6
- Exact mass: 386.1478
- Mol weight: 386.40

[Efficacy]
- Anti-anemic, Hemoglobin S polymerization inhibitor

[Comment]
- Treatment of sickle cell disease

[Cross-references]
- CAS: 2417955-18-9
- PubChem: 497621284
- PDB-CCD: OHF[PDBj]
